Organism: Homo sapiens

Regulation collected from pathway and interaction resources:
1. AR (Androgen receptor) regulates transcription of [this gene product] [HTRIdb; PMID 20610535]
2. CREB1 (Cyclic AMP-responsive element-binding protein 1) induces transcription of [this gene product] [ExTRI, NTNU.Curated; PMID 20053791]
3. Binding partners, no direction known: MLLT1 [HINT, IntAct, SPIKE; PMID 20153263, 20203130]; MLLT10 [BioGRID, HINT, HPRD, IntAct; PMID 15851025, 31527241, 20203130, 21103407, 26496610, 33993518]; MLLT3 [BioGRID, DIP, HINT, IntAct, Lit-BM-17, SPIKE; PMID 17332896, 23260655, 16636056, 20153263, 20203130, 25921540, 26496610, 20431927, 20854876, 21873227, 21896721, 25417107]; MLLT6 [HINT, Lit-BM-17; PMID 19864429, 20203130, 26496610, 33961781]

Intercellular roles and location: intracellular, receptor
SIGNOR pathways: Acute Myeloid Leukemia

Target: DOT1L
Identifier: Q8TEK3
Protein name: Histone-lysine N-methyltransferase, H3 lysine-79 specific